Reaction: marinolic acid:CoA ligase (AMP-forming)
KEGG reaction R12495

[Equation]
ATP + Pseudomonic acid <=> AMP + Diphosphate + Pseudomonoyl-CoA

[Compounds]
- ATP (C00002, C10H16N5O13P3)
- Diphosphate (C00013, H4P2O7)
- AMP (C00020, C10H14N5O7P)
- Pseudomonic acid (C22213, C26H43O9R)
- Pseudomonoyl-CoA (C22214, C47H77N7O24P3SR)

[Enzymes]
- marinolic acid---CoA ligase (EC 6.2.1.60)

[Comment]
- general reaction
